EC 2.7.1.130: tetraacyldisaccharide 4'-kinase (BRENDA)
Reaction: ATP + (2-N,3-O-bis[(3R)-3-hydroxytetradecanoyl]-beta-D-glucosaminyl)-(1->6)-(2-N,3-O-bis[(3R)-3-hydroxytetradecanoyl]-alpha-D-glucosaminyl phosphate) = ADP + (2-N,3-O-bis[(3R)-3-hydroxytetradecanoyl]-4-O-phospho-beta-D-glucosaminyl)-(1->6)-(2-N,3-O-bis[(3R)-3-hydroxytetradecanoyl]-alpha-D-glucosaminyl phosphate)
Class: Transferases > Transferring phosphorus-containing groups > Phosphotransferases with an alcohol group as acceptor
Synonyms: kinase, lipid A 4'-(phosphorylating), lipid A 4'-kinase, LpxK, membrane-bound tetraacyldisaccharide-1-phosphate 4'-kinase, tetraacyldisaccharide-1-phosphate 4-kinase
KEGG pathways: Lipopolysaccharide biosynthesis
MetaCyc pathways: lipid IVA biosynthesis (2,3-diamino-2,3-dideoxy-D-glucopyranose-containing); lipid IVA biosynthesis (E. coli); lipid IVA biosynthesis (H. pylori); lipid IVA biosynthesis (P. gingivalis); lipid IVA biosynthesis (P. putida); lipid IVA biosynthesis (Vibrio cholerae serogroup O1 El Tor); lipid IVA biosynthesis (generic)
BRENDA pathways: lipid A biosynthesis

Ray, B.L.; Raetz, C.R.H. The biosynthesis of gram-negative endotoxin. A novel kinase in Escherichia coli membranes that incorporates the 4-phosphate of lipid A (1987), J. Biol. Chem., 262, 1122-1128.
Organisms: Escherichia coli
Natural substrates and products: ATP + 2,3-bis(3-hydroxytetradecanoyl)-D-glucosaminyl-(beta-D-1,6-)-2,3-bis(3-hydroxytetradecanoyl)-D-glucosaminyl beta-phosphate -> ADP + 2,3,2',3'-tetrakis(3-hydroxytetradecanoyl)-D-glucosaminyl-1,6-beta-D-glucosamine 1,4'-bisphosphate (involved with EC 2.3.1.129 and 2.4.1.182 in the biosynthesis of the phosphorylated glycolipid, lipid A, in the outer membrane)
Substrates and products: ATP + 2,3-bis(3-hydroxytetradecanoyl)-D-glucosaminyl-(beta-D-1,6-)-2,3-bis(3-hydroxytetradecanoyl)-D-glucosaminyl beta-phosphate -> ADP + 2,3,2',3'-tetrakis(3-hydroxytetradecanoyl)-D-glucosaminyl-1,6-beta-D-glucosamine 1,4'-bisphosphate; CTP + 2,3-bis(3-hydroxytetradecanoyl)-D-glucosaminyl-(beta-D-1,6-)-2,3-bis(3-hydroxytetradecanoyl)-D-glucosaminyl beta-phosphate -> CDP + 2,3,2',3'-tetrakis(3-hydroxytetradecanoyl)-D-glucosaminyl-1,6-beta-D-glucosamine 1,4'-bisphosphate (approx. 50% of activity with ATP); GTP + 2,3-bis(3-hydroxytetradecanoyl)-D-glucosaminyl-(beta-D-1,6-)-2,3-bis(3-hydroxytetradecanoyl)-D-glucosaminyl beta-phosphate -> GDP + 2,3,2',3'-tetrakis(3-hydroxytetradecanoyl)-D-glucosaminyl-1,6-beta-D-glucosamine 1,4'-bisphosphate (approx. 50% of activity with ATP); UTP + 2,3-bis(3-hydroxytetradecanoyl)-D-glucosaminyl-(beta-D-1,6-)-2,3-bis(3-hydroxytetradecanoyl)-D-glucosaminyl beta-phosphate -> UDP + 2,3,2',3'-tetrakis(3-hydroxytetradecanoyl)-D-glucosaminyl-1,6-beta-D-glucosamine 1,4'-bisphosphate (approx. 50% of activity with ATP)
Metals and ions: Mg2+ (required)
Activators (+): cardiolipin (other phospholipids including phosphatidylethanolamine, phosphatidylserine, phosphatidylcholine and phosphatidylglycerol are not as effective as cardiolipin)
Inhibitors (-): Nonidet P-40 (inactivation by preincubation); octylglucoside (inactivation by preincubation)
Localisation: membrane
Stability: 25% glycerol stabilizes; phosphoenolpyruvate stabilizes

Hampton, R.Y.; Raetz, C.R.H. Lipid A 4-kinase from Escherichia coli: enzyme assay and preparation of 4-32P-labeled probes of high specific radioactivity (1992), Methods Enzymol., 209, 466-475.
Organisms: Escherichia coli
Substrates and products: ATP + 2,3-bis(3-hydroxytetradecanoyl)-D-glucosaminyl-(beta-D-1,6-)-2,3-bis(3-hydroxytetradecanoyl)-D-glucosaminyl beta-phosphate -> ADP + 2,3,2',3'-tetrakis(3-hydroxytetradecanoyl)-D-glucosaminyl-1,6-beta-D-glucosamine 1,4'-bisphosphate (no activity with lipid X); ATP + 2,3-bis[3-(tetradecanoyl)tetradecanoyl]-D-glucosaminyl-(beta-D-1,6-)-2,3-bis(3-hydroxytetradecanoyl)-D-glucosaminyl beta-phosphate -> ADP + 2,3,2',3'-tetrakis[3-(tetradecanoyl)tetradecanoyl]-D-glucosaminyl-1,6-beta-D-glucosamine 1,4'-bisphosphate; ATP + 2-(3-hydroxytetradecanoyl)-D-glucosaminyl-(beta-D-1,6-)-2,3-bis(3-hydroxytetradecanoyl)-D-glucosaminyl beta-phosphate -> ADP + 2,2',3'-tris(3-hydroxytetradecanoyl)-D-glucosaminyl-1,6-beta-D-glucosamine 1,4'-bisphosphate; ATP + 2-(3-hydroxytetradecanoyl)-D-glucosaminyl-(beta-D-1,6-)-2-(3-hydroxytetradecanoyl)-D-glucosaminyl beta-phosphate -> ADP + 2,2'-bis(3-hydroxytetradecanoyl)-D-glucosaminyl-1,6-beta-D-glucosamine 1,4'-bisphosphate; ATP + 3-aza-2,3-bis(3-hydroxytetradecanoyl)-D-glucosaminyl-(beta-D-1,6-)-2,3-bis(3-hydroxytetradecanoyl)-D-glucosaminyl beta-phosphate -> ADP + 3-aza-2,3,2',3'-tetrakis(3-hydroxytetradecanoyl)-D-glucosaminyl-1,6-beta-D-glucosamine 1,4'-bisphosphate
Metals and ions: Mg2+ (required)
Specific activity: assay procedure
Localisation: membrane (probably a membrane protein)
pH optimum: 7.4 (assay at)
Temperature optimum: 30 °C (assay at)

Garrett, T.A.; Kadrmas, J.L.; Raetz, C.R. Identification of the gene encoding the Escherichia coli lipid A 4'-kinase. Facile phosphorylation of endotoxin analogs with recombinant LpxK (1997), J. Biol. Chem., 272, 21855-21864.
Organisms: Escherichia coli
Cloning: overexpression of lipid A 4'-kinase structural gene lpxK in Escherichia coli Escherichia coli

Emptage, R.P.; Daughtry, K.D.; Pemble, C.W.; Raetz, C.R. Crystal structure of LpxK, the 4-kinase of lipid A biosynthesis and atypical P-loop kinase functioning at the membrane interface (2012), Proc. Natl. Acad. Sci. USA, 109, 12956-12961.
Organisms: Aquifex aeolicus
Protein: lpxK (O67572)
Variants: D138A (point mutant of conserved residue, not directly involved in ADP or Mg2+ binding. About 0.1% of wild-type activity); D139A (point mutant of conserved residue, not directly involved in ADP or Mg2+ binding. About 0.1% of wild-type activity); G47A (about 43% of wild-type activity); G48A (about 1.8% of wild-type activity); G50A (about 0.1% of wild-type activity); K51A (about 0.1% of wild-type activity); S53A (about 9.9% of wild-type activity); T52A (about 0.1% of wild-type activity)
Crystal structure: apo- and ADP/Mg2+-bound forms, to a resolution of 1.9 A and 2.2 A, respectively. The enzyme consists of two alpha/beta/alpha sandwich domains connected by a two-stranded beta-sheet linker. The N-terminal domain, which has most structural homology to other family members, is responsible for catalysis at the P-loop and positioning of the disaccharide 1-phosphate substrate for phosphoryl transfer on the inner membrane. The smaller C-terminal domain helps to bind the nucleotide substrate and Mg2+ cation using a 25° hinge motion about its base
Names used: LpxK

Emptage, R.P.; Pemble, C.W.; York, J.D.; Raetz, C.R.; Zhou, P. Mechanistic characterization of the tetraacyldisaccharide-1-phosphate 4-kinase LpxK involved in lipid A biosynthesis (2013), Biochemistry, 52, 2280-2290.
Organisms: Aquifex aeolicus
Protein: lpxK (O67572) (gene lpxK)
Reaction and mechanism: ATP + 2-deoxy-2-([(3R)-3-hydroxyacyl]amino)-3-O-[(3R)-3-hydroxyacyl]-beta-D-glucopyranosyl-(1->6)-2-deoxy-3-O-[(3R)-3-hydroxyacyl]-2-([(3R)-3-hydroxyacyl]amino)-1-O-phospho-alpha-D-glucopyranose = ADP + 2-deoxy-2-([(3R)-3-hydroxyacyl]amino)-3-O-[(3R)-3-hydroxyacyl]-4-O-phospho-beta-D-glucopyranosyl-(1->6)-2-deoxy-3-O-[(3R)-3-hydroxyacyl]-2-([(3R)-3-hydroxyacyl]amino)-1-O-phospho-alpha-D-glucopyranose (ping-pong type mechanism with bi-substrate kinetics)
Natural substrates and products: ATP + (2-N,3-O-bis[(3R)-3-hydroxytetradecanoyl]-beta-D-glucosaminyl)-(1->6)-(2-N,3-O-bis[(3R)-3-hydroxytetradecanoyl]-alpha-D-glucosaminyl phosphate) -> ADP + (2-N,3-O-bis[(3R)-3-hydroxytetradecanoyl]-4-O-phospho-beta-D-glucosaminyl)-(1->6)-(2-N,3-O-bis[(3R)-3-hydroxytetradecanoyl]-alpha-D-glucosaminyl phosphate)
Substrates and products: the interaction of residue D99 with H261 acts to increase the pKa of the imidazole moiety, which in turn serves as the catalytic base to deprotonate the 4'-hydroxyl of the DSMP substrate. The LpxK enzyme activity in vitro requires the presence of a detergent micelle and formation of a ternary LpxK-ATP/Mg2+-DSMP complex
Cofactors: ATP (the LpxK enzyme activity in vitro requires the presence of a detergent micelle and formation of a ternary LpxK-ATP/Mg2+-DSMP complex)
Metals and ions: Cl- (structural basis for anion inhibition of LpxK, modeling, overview); Co2+ (activates); Mg2+ (required, activates, optimal activity is observed at an equimolar ratio of ATP to Mg2+, with a decrease in activity at higher amounts of the divalent cation); Mn2+ (activates)
Inhibitors (-): Ca2+; Cu2+; Fe3+; Ni2+; Zn2+
KM: bi-substrate kinetics, steady-state kinetics; 0.0011 mM for ATP (pH 8.5, 30°C, recombinant mutant D99N); 0.0012 mM for ATP (pH 8.5, 30°C, recombinant wild-type enzyme); 0.0013 mM for ATP (pH 8.5, 30°C, recombinant mutant H261A); 0.0014 mM for ATP (pH 8.5, 30°C, recombinant mutant D139N); 0.0015 mM for ATP (pH 8.5, 30°C, recombinant mutant K51A); 0.0016 mM for ATP (pH 8.5, 30°C, recombinant mutant D260A); 0.0017 mM for ATP (pH 8.5, 30°C, recombinant mutant Y74A); 0.0019 mM for ATP (pH 8.5, 30°C, recombinant mutant E100A); 0.002 mM for ATP (pH 8.5, 30°C, recombinant mutant E100D); 0.0022 mM for ATP (pH 8.5, 30°C, recombinant mutant T52A); 0.0023 mM for ATP (pH 8.5, 30°C, recombinant mutant D99E); 0.0027 mM for ATP (pH 8.5, 30°C, recombinant mutant S49A); 0.0028 mM for ATP (pH 8.5, 30°C, recombinant mutant D99A); 0.0029 mM for ATP (pH 8.5, 30°C, recombinant mutant E100Q); 0.0032 mM for ATP (pH 8.5, 30°C, recombinant mutant D138N); 0.004 mM for ATP (pH 8.5, 30°C, recombinant mutant D138A); 0.005 mM for ATP (pH 8.5, 30°C, recombinant mutant D139A); 0.006 mM for ATP (pH 8.5, 30°C, recombinant mutant S53A)
kcat: 0.00035 s-1 for ATP (pH 8.5, 30°C, recombinant mutant D99N); 0.00048 s-1 for ATP (pH 8.5, 30°C, recombinant mutant D139A); 0.00048 s-1 for ATP (pH 8.5, 30°C, recombinant mutant E100Q); 0.00083 s-1 for ATP (pH 8.5, 30°C, recombinant mutant D138A); 0.0013 s-1 for ATP (pH 8.5, 30°C, recombinant mutant K51A); 0.0013 s-1 for ATP (pH 8.5, 30°C, recombinant mutant T52A); 0.0015 s-1 for ATP (pH 8.5, 30°C, recombinant mutant D99A); 0.0027 s-1 for ATP (pH 8.5, 30°C, recombinant mutant E100D); 0.0029 s-1 for ATP (pH 8.5, 30°C, recombinant mutant E100A); 0.0046 s-1 for ATP (pH 8.5, 30°C, recombinant mutant H261A); 0.0076 s-1 for ATP (pH 8.5, 30°C, recombinant mutant D139N); 0.022 s-1 for ATP (pH 8.5, 30°C, recombinant mutant Y74A); 0.05 s-1 for ATP (pH 8.5, 30°C, recombinant mutant D99E); 0.057 s-1 for ATP (pH 8.5, 30°C, recombinant mutant D138N); 0.073 s-1 for ATP (pH 8.5, 30°C, recombinant mutant D260A); 0.47 s-1 for ATP (pH 8.5, 30°C, recombinant mutant S53A); 3.9 s-1 for ATP (pH 8.5, 30°C, recombinant wild-type enzyme); 3.9 s-1 for ATP (pH 8.5, 30°C, recombinant mutant S49A)
Function: evolution (kinase LpxK is a member of the P-loop containing nucleoside triphosphate hydrolase superfamily. The active site Walker A (P-loop) and Walker B (Mg2+-binding) motifs are common to all P-loop kinase family members); metabolism (the sixth step in the lipid A biosynthetic pathway involves phosphorylation of the tetraacyldisaccharide-1-phosphate (DSMP) intermediate by the cytosol-facing inner membrane kinase LpxK); apparent steady-state kinetic parameters for LpxK activity support the formation of a ternary LpxK-ATP/Mg2+-DSMP complex. In its closed catalytically competent form, the C-terminal domain of LpxK undergoes a hinge motion to close around the nucleotide substrate upon binding. Active sites of ATP-bound enzyme LpxK are in the open form, modeling, overview; physiological function (in the reaction catalyzed by LpxK in Kdo2-lipid A biosynthesis, enzyme LpxK is responsible for the phosphorylation of the 4'-hydroxyl of tetraacyldisaccharide-1-phosphate (DSMP))
Localisation: inner membrane (cytosol-facing, membrane binding through a hydrophobic lower face assisted by surrounding basic residues of the N-terminal core domain)
Variants: D138A (site-directed mutagenesis, the mutant shows altered activity compared to the wild-type enzyme); D138N (site-directed mutagenesis, the mutant shows altered activity compared to the wild-type enzyme); D139A (site-directed mutagenesis, the mutant shows altered activity compared to the wild-type enzyme); D139N (site-directed mutagenesis, the mutant shows altered activity compared to the wild-type enzyme); D260A (site-directed mutagenesis, the mutant shows altered activity compared to the wild-type enzyme); D99A (site-directed mutagenesis, the mutant shows altered activity compared to the wild-type enzyme); D99E (site-directed mutagenesis, the mutant shows altered activity compared to the wild-type enzyme); D99N (site-directed mutagenesis, the mutant shows altered activity compared to the wild-type enzyme); E100A (site-directed mutagenesis, the mutant shows altered activity compared to the wild-type enzyme); E100D (site-directed mutagenesis, the mutant shows altered activity compared to the wild-type enzyme); E100Q (site-directed mutagenesis, the mutant shows altered activity compared to the wild-type enzyme); H261A (site-directed mutagenesis, the mutant shows altered activity compared to the wild-type enzyme); K51A (site-directed mutagenesis, the mutant shows altered activity compared to the wild-type enzyme); S49A (site-directed mutagenesis, the mutant shows altered activity compared to the wild-type enzyme); S53A (site-directed mutagenesis, the mutant shows altered activity compared to the wild-type enzyme); T52A (site-directed mutagenesis, the mutant shows altered activity compared to the wild-type enzyme); Y74A (site-directed mutagenesis, the mutant shows altered activity compared to the wild-type enzyme)
pH optimum: pH-dependence of active site point mutants, overview; 7.5-8 (recombinant mutant D99A); 8 (recombinant mutant H261A)
Temperature optimum: 30 °C (assay at)
Crystal structure: purified LpxK in complex with the ATP analogue AMPPCP in the closed catalytically competent conformation, sitting drop vapor diffusion method, mixing of 0.70 ml well solution with 0.01 ml sample solution, containing four parts of a reservoir solution consisting of 50% v/v MPD and 0.1 M HEPES, pH 7.5, and one part protein solution containing 13 mg/ml enzyme LpxK, 4.3 mM AMP-PCP, 1 mM EDTA, 0.5% w/v DDM, 540 mM NaCl, 14% v/v glycerol, and 35 mM HEPES, pH 8.0, 20°C, 1 month, or by microseeding, X-ray diffraction structure determination and analysis at 2.1 A resolution, molecular replacement using ADP-Mg2+ LpxK structure, PDB ID 4EHY, as the search model with all ligands removed, and AMP-PCP is subsequently added to the model. Purified LpxK in complex with ATP in a pre-catalytic binding state, mixing of seventeen parts of a reservoir solution consisting of 60% v/v MPD and 0.1 M HEPES, pH 7.5, and three parts protein solution containing 7.4 mg/ml enzyme LpxK, 10 mM ATP, 1 mM EDTA, 0.35% w/v DDM, 700 mM NaCl, 18.5% v/v glycerol, and 45 mM HEPES, pH 8.0, X-ray diffraction structure determination and analysis at 2.2 A resolution, molecular replacement using LpxK structure, PDB ID 4EHX, as the search model, ATP is subsequently added to the model. Purified LpxK in complex with a chloride anion in an inhibitory conformation of the nucleotide-binding P-loop, mixing of three parts of a reservoir solution consisting of 40% v/v MPD and 0.1 M HEPES, pH 7.5, and one part protein solution containing 8.3 mg/ml LpxK, 4 mM methyl 2-acetamido-2-deoxy-beta-D-glucopyranoside, 0.35% w/v DDM, 625 mM NaCl, 17% v/v glycerol, and 45 mM HEPES, pH 8.0, X-ray diffraction structure determination and analysis at 2.2 A resolution, molecular replacement using the apo enzyme LpxK structure, PDB ID 4EHX, as search model and spherical active site density refines well as a chloride ion
Cloning: recombinant expression of wild-type and mutant enzymes in Escherichia coli strain C41(DE3) membranes
Purification: recombinant wild-type and mutant enzymes from Escherichia coli strain C41(DE3) membranes
Names used: LpxK; tetraacyldisaccharide-1-phosphate 4-kinase

Emptage, R.P.; Tonthat, N.K.; York, J.D.; Schumacher, M.A.; Zhou, P. Structural basis of lipid binding for the membrane-embedded tetraacyldisaccharide-1-phosphate 4-kinase LpxK (2014), J. Biol. Chem., 289, 24059-24068.
Organisms: Aquifex aeolicus
Protein: lpxK (O67572) (gene lpxK)
Natural substrates and products: ATP + (2-N,3-O-bis[(3R)-3-hydroxytetradecanoyl]-beta-D-glucosaminyl)-(1->6)-(2-N,3-O-bis[(3R)-3-hydroxytetradecanoyl]-alpha-D-glucosaminyl phosphate) -> ADP + (2-N,3-O-bis[(3R)-3-hydroxytetradecanoyl]-4-O-phospho-beta-D-glucosaminyl)-(1->6)-(2-N,3-O-bis[(3R)-3-hydroxytetradecanoyl]-alpha-D-glucosaminyl phosphate)
Substrates and products: lipid IVA is bound in the putative lipid-binding pocket on the underside of the N-terminal enzyme domain. The L4 loop, which includes the Walker B motif, appears to contain important residues for binding the lipid substrate, lipid IVA binding structures of wild-type and mutant enzymes, overview
KM: 0.007 mM for (2-N,3-O-bis[(3R)-3-hydroxytetradecanoyl]-beta-D-glucosaminyl)-(1->6)-(2-N,3-O-bis[(3R)-3-hydroxytetradecanoyl]-alpha-D-glucosaminyl phosphate) (pH 8.5, 30°C, recombinant wild-type enzyme); 0.007 mM for (2-N,3-O-bis[(3R)-3-hydroxytetradecanoyl]-beta-D-glucosaminyl)-(1->6)-(2-N,3-O-bis[(3R)-3-hydroxytetradecanoyl]-alpha-D-glucosaminyl phosphate) (pH 8.5, 30°C, recombinant mutant D138A); 0.007 mM for (2-N,3-O-bis[(3R)-3-hydroxytetradecanoyl]-beta-D-glucosaminyl)-(1->6)-(2-N,3-O-bis[(3R)-3-hydroxytetradecanoyl]-alpha-D-glucosaminyl phosphate) (pH 8.5, 30°C, recombinant mutant D138N); 0.009 mM for (2-N,3-O-bis[(3R)-3-hydroxytetradecanoyl]-beta-D-glucosaminyl)-(1->6)-(2-N,3-O-bis[(3R)-3-hydroxytetradecanoyl]-alpha-D-glucosaminyl phosphate) (pH 8.5, 30°C, recombinant mutant N43A); 0.0097 mM for (2-N,3-O-bis[(3R)-3-hydroxytetradecanoyl]-beta-D-glucosaminyl)-(1->6)-(2-N,3-O-bis[(3R)-3-hydroxytetradecanoyl]-alpha-D-glucosaminyl phosphate) (pH 8.5, 30°C, recombinant mutant R119A); 0.014 mM for (2-N,3-O-bis[(3R)-3-hydroxytetradecanoyl]-beta-D-glucosaminyl)-(1->6)-(2-N,3-O-bis[(3R)-3-hydroxytetradecanoyl]-alpha-D-glucosaminyl phosphate) (pH 8.5, 30°C, recombinant mutant D139N); 0.015 mM for (2-N,3-O-bis[(3R)-3-hydroxytetradecanoyl]-beta-D-glucosaminyl)-(1->6)-(2-N,3-O-bis[(3R)-3-hydroxytetradecanoyl]-alpha-D-glucosaminyl phosphate) (pH 8.5, 30°C, recombinant mutant H261A); 0.0174 mM for (2-N,3-O-bis[(3R)-3-hydroxytetradecanoyl]-beta-D-glucosaminyl)-(1->6)-(2-N,3-O-bis[(3R)-3-hydroxytetradecanoyl]-alpha-D-glucosaminyl phosphate) (pH 8.5, 30°C, recombinant mutant E100A); 0.018 mM for (2-N,3-O-bis[(3R)-3-hydroxytetradecanoyl]-beta-D-glucosaminyl)-(1->6)-(2-N,3-O-bis[(3R)-3-hydroxytetradecanoyl]-alpha-D-glucosaminyl phosphate) (pH 8.5, 30°C, recombinant mutant E172A); 0.028 mM for (2-N,3-O-bis[(3R)-3-hydroxytetradecanoyl]-beta-D-glucosaminyl)-(1->6)-(2-N,3-O-bis[(3R)-3-hydroxytetradecanoyl]-alpha-D-glucosaminyl phosphate) (pH 8.5, 30°C, recombinant mutant Q142A); 0.028 mM for (2-N,3-O-bis[(3R)-3-hydroxytetradecanoyl]-beta-D-glucosaminyl)-(1->6)-(2-N,3-O-bis[(3R)-3-hydroxytetradecanoyl]-alpha-D-glucosaminyl phosphate) (pH 8.5, 30°C, recombinant mutant R72A); 0.046 mM for (2-N,3-O-bis[(3R)-3-hydroxytetradecanoyl]-beta-D-glucosaminyl)-(1->6)-(2-N,3-O-bis[(3R)-3-hydroxytetradecanoyl]-alpha-D-glucosaminyl phosphate) (pH 8.5, 30°C, recombinant mutant D139A); 0.048 mM for (2-N,3-O-bis[(3R)-3-hydroxytetradecanoyl]-beta-D-glucosaminyl)-(1->6)-(2-N,3-O-bis[(3R)-3-hydroxytetradecanoyl]-alpha-D-glucosaminyl phosphate) (pH 8.5, 30°C, recombinant mutant Y74A); 0.05 mM for (2-N,3-O-bis[(3R)-3-hydroxytetradecanoyl]-beta-D-glucosaminyl)-(1->6)-(2-N,3-O-bis[(3R)-3-hydroxytetradecanoyl]-alpha-D-glucosaminyl phosphate) (pH 8.5, 30°C, recombinant mutant H143A); 0.128 mM for (2-N,3-O-bis[(3R)-3-hydroxytetradecanoyl]-beta-D-glucosaminyl)-(1->6)-(2-N,3-O-bis[(3R)-3-hydroxytetradecanoyl]-alpha-D-glucosaminyl phosphate) (pH 8.5, 30°C, recombinant mutant R171A)
kcat: 0.00051 s-1 for (2-N,3-O-bis[(3R)-3-hydroxytetradecanoyl]-beta-D-glucosaminyl)-(1->6)-(2-N,3-O-bis[(3R)-3-hydroxytetradecanoyl]-alpha-D-glucosaminyl phosphate) (pH 8.5, 30°C, recombinant mutant D139A); 0.0011 s-1 for (2-N,3-O-bis[(3R)-3-hydroxytetradecanoyl]-beta-D-glucosaminyl)-(1->6)-(2-N,3-O-bis[(3R)-3-hydroxytetradecanoyl]-alpha-D-glucosaminyl phosphate) (pH 8.5, 30°C, recombinant mutant D138A); 0.00123 s-1 for (2-N,3-O-bis[(3R)-3-hydroxytetradecanoyl]-beta-D-glucosaminyl)-(1->6)-(2-N,3-O-bis[(3R)-3-hydroxytetradecanoyl]-alpha-D-glucosaminyl phosphate) (pH 8.5, 30°C, recombinant mutant E100A); 0.0031 s-1 for (2-N,3-O-bis[(3R)-3-hydroxytetradecanoyl]-beta-D-glucosaminyl)-(1->6)-(2-N,3-O-bis[(3R)-3-hydroxytetradecanoyl]-alpha-D-glucosaminyl phosphate) (pH 8.5, 30°C, recombinant mutant H261A); 0.0063 s-1 for (2-N,3-O-bis[(3R)-3-hydroxytetradecanoyl]-beta-D-glucosaminyl)-(1->6)-(2-N,3-O-bis[(3R)-3-hydroxytetradecanoyl]-alpha-D-glucosaminyl phosphate) (pH 8.5, 30°C, recombinant mutant D139N); 0.0138 s-1 for (2-N,3-O-bis[(3R)-3-hydroxytetradecanoyl]-beta-D-glucosaminyl)-(1->6)-(2-N,3-O-bis[(3R)-3-hydroxytetradecanoyl]-alpha-D-glucosaminyl phosphate) (pH 8.5, 30°C, recombinant mutant R171A); 0.028 s-1 for (2-N,3-O-bis[(3R)-3-hydroxytetradecanoyl]-beta-D-glucosaminyl)-(1->6)-(2-N,3-O-bis[(3R)-3-hydroxytetradecanoyl]-alpha-D-glucosaminyl phosphate) (pH 8.5, 30°C, recombinant mutant D138N); 0.031 s-1 for (2-N,3-O-bis[(3R)-3-hydroxytetradecanoyl]-beta-D-glucosaminyl)-(1->6)-(2-N,3-O-bis[(3R)-3-hydroxytetradecanoyl]-alpha-D-glucosaminyl phosphate) (pH 8.5, 30°C, recombinant mutant Y74A); 0.036 s-1 for (2-N,3-O-bis[(3R)-3-hydroxytetradecanoyl]-beta-D-glucosaminyl)-(1->6)-(2-N,3-O-bis[(3R)-3-hydroxytetradecanoyl]-alpha-D-glucosaminyl phosphate) (pH 8.5, 30°C, recombinant mutant R119A); 0.16 s-1 for (2-N,3-O-bis[(3R)-3-hydroxytetradecanoyl]-beta-D-glucosaminyl)-(1->6)-(2-N,3-O-bis[(3R)-3-hydroxytetradecanoyl]-alpha-D-glucosaminyl phosphate) (pH 8.5, 30°C, recombinant mutant H143A); 0.35 s-1 for (2-N,3-O-bis[(3R)-3-hydroxytetradecanoyl]-beta-D-glucosaminyl)-(1->6)-(2-N,3-O-bis[(3R)-3-hydroxytetradecanoyl]-alpha-D-glucosaminyl phosphate) (pH 8.5, 30°C, recombinant mutant Q142A); 0.36 s-1 for (2-N,3-O-bis[(3R)-3-hydroxytetradecanoyl]-beta-D-glucosaminyl)-(1->6)-(2-N,3-O-bis[(3R)-3-hydroxytetradecanoyl]-alpha-D-glucosaminyl phosphate) (pH 8.5, 30°C, recombinant mutant N43A); 0.39 s-1 for (2-N,3-O-bis[(3R)-3-hydroxytetradecanoyl]-beta-D-glucosaminyl)-(1->6)-(2-N,3-O-bis[(3R)-3-hydroxytetradecanoyl]-alpha-D-glucosaminyl phosphate) (pH 8.5, 30°C, recombinant mutant R72A); 0.7 s-1 for (2-N,3-O-bis[(3R)-3-hydroxytetradecanoyl]-beta-D-glucosaminyl)-(1->6)-(2-N,3-O-bis[(3R)-3-hydroxytetradecanoyl]-alpha-D-glucosaminyl phosphate) (pH 8.5, 30°C, recombinant mutant E172A); 2.4 s-1 for (2-N,3-O-bis[(3R)-3-hydroxytetradecanoyl]-beta-D-glucosaminyl)-(1->6)-(2-N,3-O-bis[(3R)-3-hydroxytetradecanoyl]-alpha-D-glucosaminyl phosphate) (pH 8.5, 30°C, recombinant wild-type enzyme)
Function: structural and kinetic studies reveal the molecular basis of lipid binding, overview. The LpxK active site recognizes the lipid's glucosamine/phosphate headgroups and only accommodates disaccharides. Steady-state kinetic analysis of multiple point mutants of the lipid-binding pocket pinpoints critical residues involved in substrate binding, and characterization of N-terminal helix truncation mutants uncovers the role of this substructure as a hydrophobic membrane anchor; physiological function (enzyme LpxK is an essential membrane-bound kinase in the lipid A biosynthetic pathway. In Gram-negative bacteria, lipidA is the hydrophobic anchor of lipopolysaccharide, which makes up the outer leaflet of the asymmetric outer membrane of these organisms. This acylated disaccharide of glucosamine plays an important role in eliciting an immunogenic response to bacterial pathogens and is essential to the survival of the vast majority of these microbes)
Localisation: membrane (the enzyme is an integral membrane protein)
Variants: D138A (site-directed mutagenesis, the mutant shows altered activity compared to the wild-type enzyme); D138N (site-directed mutagenesis, the mutant shows altered activity compared to the wild-type enzyme); D139A (site-directed mutagenesis, the mutant shows altered activity compared to the wild-type enzyme); D139N (site-directed mutagenesis, the mutant shows altered activity compared to the wild-type enzyme); E100A (site-directed mutagenesis, the mutant shows altered activity compared to the wild-type enzyme); E172A (site-directed mutagenesis, the mutant shows altered activity compared to the wild-type enzyme); H143A (site-directed mutagenesis, the mutant shows altered activity compared to the wild-type enzyme); H261A (site-directed mutagenesis, the mutant shows altered activity compared to the wild-type enzyme); steady-state kinetic analysis of multiple point mutants of the lipid-binding pocket pinpoints critical residues involved in substrate binding, and construction of two N-terminal helix truncated forms of LpxK, one in which amino acids 2-12 are removed, DELTA12LpxK, and another in which amino acids 2-29 are removed, DELTA29LpxK; N43A (site-directed mutagenesis, the mutant shows altered activity compared to the wild-type enzyme); Q142A (site-directed mutagenesis, the mutant shows altered activity compared to the wild-type enzyme); R119A (site-directed mutagenesis, the mutant shows altered activity compared to the wild-type enzyme); R171A (site-directed mutagenesis, the mutant shows altered activity compared to the wild-type enzyme); R72A (site-directed mutagenesis, the mutant shows altered activity compared to the wild-type enzyme); Y74A (site-directed mutagenesis, the mutant shows altered activity compared to the wild-type enzyme)
Crystal structure: purified enzyme LpxK in complex with lipid IVA, X-ray diffraction structure determination and analysis at 3.5 A
Cloning: gene lpxK, complementation of an Escherichia coli lpxK chromosomal knockout mutant strain W3110 with expression of Aquifex aeolicus gene lpxK, recombinant expression of wild-type and mutant enzymes in Escherichia coli strain C41(DE3) membranes
Purification: recombinant wild-type and mutant enzymes from Escherichia coli strain C41(DE3) membranes by solubilization from membranes with Triton X-100, and ultracentrifugation
Application: drug development (the enzyme structure provides a structural template for designing antibiotics and knowledge of catalysis at the membrane interface)
Names used: LpxK; membrane-bound tetraacyldisaccharide-1-phosphate 4'-kinase; tetraacyldisaccharide-1-phosphate 4-kinase

Emiola, A.; Andrews, S.; Heller, C.; George, J. Crosstalk between the lipopolysaccharide and phospholipid pathways during outer membrane biogenesis in Escherichia coli (2016), Proc. Natl. Acad. Sci. USA, 113, 3108-3113 .
Organisms: Escherichia coli, Escherichia coli K12
Protein: lpxK (P27300) (W3110) [Escherichia coli, Escherichia coli K12]
Function: metabolism (a model for the biosynthesis of the outer membrane in Escherichia coli is presented. The catalytic activity is dependent on the concentration of unsaturated fatty acids. LpxC is additionally regulated by an unidentified protease whose activity is independent of lipid A disaccharide concentration (the feedback source for FtsH-mediated LpxC regulation) but can be induced in vitro by palmitic acid) [Escherichia coli]
Stability: palmitoyl-CoA induces a strong inhibitory effect on FabI. Due to the inhibition of FabI, LpxC would be stabilized [Escherichia coli]
Names used: LpxK [Escherichia coli]

Damale, M.; Pathan, S.; Patil, R.; Sangshetti, J. Pharmacoinformatics approaches to identify potential hits against tetraacyldisaccharide 4'-kinase (LpxK) of Pseudomonas aeruginosa (2020), RSC Adv., 10, 32856-32874 .
Organisms: Pseudomonas aeruginosa, Pseudomonas aeruginosa 1C, Pseudomonas aeruginosa ATCC 15692, Pseudomonas aeruginosa CIP 104116, Pseudomonas aeruginosa DSM 22644, Pseudomonas aeruginosa JCM 14847, Pseudomonas aeruginosa LMG 12228, Pseudomonas aeruginosa PRS 101
Protein: lpxK (Q9HZM3) [Pseudomonas aeruginosa, Pseudomonas aeruginosa 1C, Pseudomonas aeruginosa ATCC 15692, Pseudomonas aeruginosa CIP 104116, Pseudomonas aeruginosa DSM 22644, Pseudomonas aeruginosa JCM 14847, Pseudomonas aeruginosa LMG 12228, Pseudomonas aeruginosa PRS 101]
Natural substrates and products: ATP + (2-N,3-O-bis[(3R)-3-hydroxytetradecanoyl]-beta-D-glucosaminyl)-(1->6)-(2-N,3-O-bis[(3R)-3-hydroxytetradecanoyl]-alpha-D-glucosaminyl phosphate) -> ADP + (2-N,3-O-bis[(3R)-3-hydroxytetradecanoyl]-4-O-phospho-beta-D-glucosaminyl)-(1->6)-(2-N,3-O-bis[(3R)-3-hydroxytetradecanoyl]-alpha-D-glucosaminyl phosphate) [Pseudomonas aeruginosa, Pseudomonas aeruginosa ATCC 15692, Pseudomonas aeruginosa 1C, Pseudomonas aeruginosa PRS 101, Pseudomonas aeruginosa DSM 22644, Pseudomonas aeruginosa CIP 104116, Pseudomonas aeruginosa LMG 12228, Pseudomonas aeruginosa JCM 14847]
Cofactors: ATP [Pseudomonas aeruginosa]
Inhibitors (-): 5-amino-1-(3,4-dimethoxyphenyl)-1H-1,2,3-triazole-4-carboxamide [Pseudomonas aeruginosa]; 5-amino-1-(3-chloro-4-methoxyphenyl)-1H-1,2,3-triazole-4-carboxamide [Pseudomonas aeruginosa]; 5-amino-1-(3-chlorophenyl)-1H-1,2,3-triazole-4-carboxamide [Pseudomonas aeruginosa]; 5-amino-1-(4-bromophenyl)-1H-1,2,3-triazole-4-carboxamide [Pseudomonas aeruginosa]; 5-amino-1-(4-ethoxyphenyl)-1H-1,2,3-triazole-4-carboxamide [Pseudomonas aeruginosa]; comparative metabolic pathway analysis (Metacyc), data mining from a database of essential genes (DEG), homology modeling, molecular docking, pharmacophore based virtual screening, ADMET prediction and molecular dynamics simulation are used to identify compounds as potential enzyme inhibitor drugs [Pseudomonas aeruginosa]
Function: metabolism (tetraacyldisaccharide 4'-kinase (LpxK) of Pseudomonas aeruginosa is an important tparticipant in the biosynthesis of lipopolysaccharide) [Pseudomonas aeruginosa]; the enzyme's active site is modeled with residues Tyr28, Val31, Arg35, Asn58, Val61, Gly62, Thr64, Lys66, Ser88, Arg89, Gly90, Tyr91, Glu114, Pro115, Arg72, Arg132, Asp151, Asp152, Gln155, His156, Leu180, Arg186 and Glu187 [Pseudomonas aeruginosa]
Application: drug development (several pharmacoinformatics tools such as comparative metabolic pathway analysis (Metacyc), data mining from a database of essential genes (DEG), homology modeling, molecular docking, pharmacophore based virtual screening, ADMET prediction, and molecular dynamics simulation are used to identify the enzyme as a drug target and identify lead compounds against this target) [Pseudomonas aeruginosa]
Names used: LpxK [Pseudomonas aeruginosa]